Simplified phosphorylation-mediated regulation of the core Wnt/Beta-catenin pathway components
Regulation of Wnt/β-catenin signaling by posttranslational modifications. Chenxi Gao, et al. Cell Biosci. 2014;4:13-13. PMC3977945, Figure 2

Schematic diagram of the simplified phosphorylation-mediated regulation of the core Wnt/β-catenin pathway components. Phosphorylation of LRP6 at T1479 by CK1γ and at S1490 by GSK3 and Grk5/6 promotes Wnt signaling. Dvl phosphorylation mediated by RIPK4 and CK1ϵ is essential for Wnt signaling. Phosphorylation of Axin at S497/S500 by GSK3 is suppressed by Wnt ligand, resulting in reduced association with LRP6 and β-catenin. C-terminal phosphorylation of β-catenin by PKA inhibits its ubiquitination and thus promotes β-catenin signaling activity. TNIK phosphorylates TCF4 to activate its transcriptional activity. NLK and HIPK2 phosphorylate TCF/LEF factors to inhibit their interaction with DNA.

Text mining of the figure suggests these Homo sapiens genes: LRP6, LRP5, GRK5, GRK6, RIPK4, APC, CTNNB1, HIPK2, NLK, TNIK
